A KEGG ortholog group

## Reactions catalysed
Glutaconyl-1-CoA <=> Crotonoyl-CoA + CO2 (R03028)

## Pathways
Benzoate degradation (map00362)
Butanoate metabolism (map00650)
Microbial metabolism in diverse environments (map01120)

## Functional classification
KEGG Orthology (KO) > Brite Hierarchies > Protein families: signaling and cellular processes > Transporters
Transporters > Other transporters > Primary active transporters

Name of this ortholog: glutaconyl-CoA/methylmalonyl-CoA decarboxylase subunit gamma
KEGG ortholog K23351
Symbol: gcdC, mmdC

## Cross-references
COG: COG0511 COG4770
TC: 3.B.1.1.2 3.B.1.1.3 3.B.1.1.5

## References
Braune A et al. The sodium ion translocating glutaconyl-CoA decarboxylase from Acidaminococcus fermentans: cloning and function of the genes forming a second operon. Mol Microbiol 31:473-87 (1999) doi:10.1046/j.1365-2958.1999.01189.x
Bott M et al. Methylmalonyl-CoA decarboxylase from Propionigenium modestum--cloning and sequencing of the structural genes and purification of the enzyme complex. Eur J Biochem 250:590-9 (1997) PMID:9428714
Cohen GN et al. An integrated analysis of the genome of the hyperthermophilic archaeon Pyrococcus abyssi. Mol Microbiol 47:1495-512 (2003) doi:10.1046/j.1365-2958.2003.03381.x
